HEBP1
Organism: Homo sapiens
Identifier: Q9NRV9
Protein name: Heme-binding protein 1

Regulation collected from pathway and interaction resources:
Signalling regulators without a cited paper, each inhibits HEBP1: KEAP1 [KEGG]
Signalling regulators without a cited paper, each activates HEBP1: MAPK4, MAPK7 [KEGG]
Binding partners, no direction known: AKR1A1 [KEGG]; AKR1B1 [KEGG]; ASS1 [KEGG]; CNP [KEGG]; F2R [KEGG]; GFER [KEGG]; GSTO2 [KEGG]; HMOX1 [KEGG]; KMT2B [KEGG]; KMT2D [KEGG]; NOS3 [KEGG]; NPPC [KEGG]; NQO1 [KEGG]; PLAT [KEGG]; SLC26A2 [KEGG]; SLC39A3 [KEGG]; SQSTM1 [KEGG]; TAS1R3 [KEGG]; THBD [KEGG]; TXN [KEGG]; TXN2 [KEGG]; TXNRD2 [KEGG]

Intercellular roles and location: cell surface ligand, ecm, intracellular, secreted, transmembrane